Relations of Homo sapiens PTH1R in Comparative Toxicogenomics Database, through Pathway Commons
Pathway Commons computed the links between genes from records about chemicals. Many just mean that two genes share a chemical or a treatment in the cited papers.

PTH1R has its expression controlled by ESR2 [PMID 20404318]; INS [PMID 28628672]; NOG [PMID 27188386].
PTH1R is affected by 17beta-estradiol [PMID 20404318, 31614463, 32145629]; 3-isobutyl-1-methyl-7H-xanthine [PMID 28628672]; 4,4'-sulfonyldiphenol [PMID 31601247]; Arsenic [PMID 25304211]; Delta(9)-tetrahydrocannabinol [PMID 29691375]; FR900359 [PMID 37730182]; O-methyleugenol [PMID 32234424]; aflatoxin B1 [PMID 30157460, 32234424]; benzo[a]pyrene [PMID 22228805, 27901495, 32234424]; bisphenol A [PMID 28628672]; calcitriol [PMID 26485663]; cytarabine [PMID 21198554]; daidzein [PMID 27424125]; daidzein 7-O-beta-D-glucoside [PMID 27424125]; dexamethasone [PMID 28628672]; dorsomorphin [PMID 27188386]; genistein [PMID 27424125]; genistein 7-O-beta-D-glucoside [PMID 27424125]; glycitein [PMID 27424125]; glycitin [PMID 27424125]; indometacin [PMID 28628672]; lead(0) [PMID 22313790]; perfluorononanoic acid [PMID 25812627]; perfluorooctane-1-sulfonic acid [PMID 25812627]; sodium arsenite [PMID 25879800].
PTH1R is affected by valproic acid [PMID 17292431, 25064622, 25979313, 26272509, 27188386, 29154799]; zoledronic acid [PMID 24714768].